Organism: Lachnoclostridium phytofermentans (strain ATCC 700394 / DSM 18823 / ISDg) (Clostridium phytofermentans)

Member: L-rhamnose mutarotase, gene rhaM (Cphy_1149), UniProt A9KN28, EC 5.1.3.32
  alpha-L-rhamnose = beta-L-rhamnose [RHEA:25584]
  Location: Cytoplasm
  Function: Involved in the anomeric conversion of L-rhamnose.
  Evidence for the pathway: by sequence model

Pathway: L-rhamnose metabolism (carbohydrate metabolism) in Lachnoclostridium phytofermentans (strain ATCC 700394 / DSM 18823 / ISDg) (Clostridium phytofermentans).
